SUGT1P4-STRA6LP (Homo sapiens): relations recorded in Comparative Toxicogenomics Database

SUGT1P4-STRA6LP is affected by sodium arsenite [PMID 34032870].